bisbenzylisoquinoline alkaloid biosynthesis (MetaCyc pathway; reactions matched in BKMS-react)

1. (R)-N-methylcoclaurine + (S)-N-methylcoclaurine + dioxygen + reduced [NADPH-hemoprotein reductase] = berbamunine + H2O + oxidized [NADPH-hemoprotein reductase]
   enzyme: berbamunine synthase (EC 1.14.19.66)
   note: natural substrates, generic, protein
   ids: MetaCyc 1.1.3.34-RXN
2. (R)-N-methylcoclaurine + dioxygen + reduced [NADPH-hemoprotein reductase] = guattegaumerine + H2O + oxidized [NADPH-hemoprotein reductase]
   enzyme:  (EC 1.14.19)
   note: natural substrates, generic, protein
   ids: MetaCyc RXN-8702
Gene names in square brackets are Swiss-Prot proteins with that EC number.